# Abcg8-Abcg4 complex
Organism: Mus musculus
Source: CORUM 5.0

Subunits:
1. Abcg4
2. Abcg8